Octopine degradation in Rhizobium meliloti (strain 1021) (Ensifer meliloti) (Sinorhizobium meliloti)

Class: Opine metabolism

Member: Opine oxidase subunit A, gene ooxA (RA1200), UniProt Q92XP4, EC 1.-.-.-
  Function: Oxidative cleavage of octopine into L-arginine and pyruvate.
Member: Opine oxidase subunit B, gene ooxB (RA1199), UniProt Q92XP5, EC 1.-.-.-
  Function: Oxidative cleavage of octopine into L-arginine and pyruvate.
